Organism: Escherichia coli K-12 MG1655
EC: 4.2.99.18
General function: base-excision repair
Specific function: DNA repair enzyme that has both DNA N-glycosylase activity and AP-lyase activity. The DNA N-glycosylase activity releases various damaged pyrimidines from DNA by cleaving the N-glycosidic bond, leaving an AP (apurinic/apyrimidinic) site. The AP-lyase activity cleaves the phosphodiester bond 3' to the AP site by a beta-elimination, leaving a 3'-terminal unsaturated sugar and a product with a terminal 5'-phosphate.

## Gene Ontology
Function: 4 iron, 4 sulfur cluster binding; base-excision repair; DNA binding; DNA N-glycosylase activity; DNA-(apurinic or apyrimidinic site) lyase activity; metal ion binding

Protein: Endonuclease III (nth, b1633, UniProt P0AB83)